Organism: Pseudoalteromonas translucida (strain TAC 125)

Sub-pathway: heme O from protoheme
Step 1 of 1: Protoheme IX farnesyltransferase 1, gene cyoE1 (PSHAa2227), UniProt Q3IHM5, EC 2.5.1.141
  heme b + (2E,6E)-farnesyl diphosphate + H2O = Fe(II)-heme o + diphosphate [RHEA:28070]
  Location: Cell inner membrane; Multi-pass membrane protein
  Function: Converts heme B (protoheme IX) to heme O by substitution of the vinyl group on carbon 2 of heme B porphyrin ring with a hydroxyethyl farnesyl side group.
  Evidence for the pathway: by sequence model
Step 1 of 1: Protoheme IX farnesyltransferase 2, gene cyoE2 (PSHAa2865), UniProt Q3IJQ0, EC 2.5.1.141
  heme b + (2E,6E)-farnesyl diphosphate + H2O = Fe(II)-heme o + diphosphate [RHEA:28070]
  Location: Cell inner membrane; Multi-pass membrane protein
  Function: Converts heme B (protoheme IX) to heme O by substitution of the vinyl group on carbon 2 of heme B porphyrin ring with a hydroxyethyl farnesyl side group.
  Evidence for the pathway: by sequence model

Pathway: heme O biosynthesis (porphyrin-containing compound metabolism) in Pseudoalteromonas translucida (strain TAC 125).
